a holo ACPI domain within [CurA pks] (cpd48686) in ModelSEED biochemistry

formula C14H26N3O8PR2S, charge 0; SMILES *[NH2+][C@@H](COP(=O)([O-])OCC(C)(C)[C@@H](O)C(=O)NCCC(=O)NCCS)C(*)=O

MetaCyc CurA-ACPI-Domain

Formed in:
- CPD-12087 + a (1R,2S)-2-methylcyclopropane-1-carboxyl-ACPI domain within [CurA pks] <=> H2O + H+ + a holo ACPI domain within [CurA pks] + a 2-[(1R,2S)-2-methylcyclopropyl]-4,5-dihydro-1,3-thiazole-4-carboxyl--[L-cysteinyl-carrier protein] (rxn57865)
Consumed in:
- Malonyl-CoA + a holo ACPI domain within [CurA pks] <=> CoA (rxn57417)